A drug

[Properties]
- Formula: C20H25N7O6
- Exact mass: 459.1866
- Mol weight: 459.46

[Efficacy]
- Supplement (folic acid)

This drug is Levomefolic acid (USAN/INN).
KEGG drug D09353
Also called: Levomefolinic acid; L-5-Methyltetrahydrofolic acid; Metafolin (TN)

[Comment]
- See 5-Methyltetrahydrofolate
- Treatment and prevention of folate deficiency

[Cross-references]
- CAS: 31690-09-2
- PubChem: 96026033
- PDB-CCD: C2F[PDBj] THH[PDBj]
- LigandBox: D09353
